Activated AKT/ERK/PI3K pathway
Key event 2173, AOP-Wiki

Level of organisation: Cellular
Upstream events: Increase, Oxidative Stress
Downstream events: increased，Vascular endothelial dysfunction

Part of:
- The AOP framework on ROS-mediated oxidative stress induced vascular disrupting effects (AOP 511, as key event)